MNXR162508: Alpha-Methylacyl Coenzyme A Racemase

Reaction: (2S,6)-dimethylheptanoyl-CoA (MNXM163033) = (2R,6)-dimethylheptanoyl-CoA (MNXM34616)
Mass and charge balanced.
Compounds:
- (2S,6)-dimethylheptanoyl-CoA (MNXM163033; chebi:86983), C30H48N7O17P3S, charge -4, SMILES CC(C)CCC[C@H](C)C(=O)SCCNC(=O)CCNC(=O)[C@H](O)C(C)(C)COP(=O)([O-])OP(=O)([O-])OC[C@H]1O[C@@H](N2C=NC3=C2N=CN=C3N)[C@H](O)[C@@H]1OP(=O)([O-])[O-]
- (2R,6)-dimethylheptanoyl-CoA (MNXM34616; chebi:86982), C30H48N7O17P3S, charge -4, SMILES CC(C)CCC[C@@H](C)C(=O)SCCNC(=O)CCNC(=O)[C@H](O)C(C)(C)COP(=O)([O-])OP(=O)([O-])OC[C@H]1O[C@@H](N2C=NC3=C2N=CN=C3N)[C@H](O)[C@@H]1OP(=O)([O-])[O-]

The same reaction in each source database:
- BiGG RE3195M (Alpha-Methylacyl Coenzyme A Racemase): 2(R),6-Dimethyl-Heptanoyl Coenzyme A = 2(S),6-Dimethyl-Heptanoyl Coenzyme A
- Rhea 46732: (2R,6)-dimethylheptanoyl-CoA = (2S,6)-dimethylheptanoyl-CoA
- VMH RE3195M: 2(S),6-dimethyl-heptanoyl-CoA => 2(R),6-dimethyl-heptanoyl-CoA
